Organism: Citrobacter rodentium (strain ICC168) (Citrobacter freundii biotype 4280)

Member: Proofreading thioesterase EntH, gene entH (ROD_06061), UniProt D2TMN6, EC 3.1.2.-
  Location: Cytoplasm
  Function: Required for optimal enterobactin synthesis. Acts as a proofreading enzyme that prevents EntB misacylation by hydrolyzing the thioester bound existing between EntB and wrongly charged molecules.
  Evidence for the pathway: by sequence model

Pathway: enterobactin biosynthesis (siderophore biosynthesis) in Citrobacter rodentium (strain ICC168) (Citrobacter freundii biotype 4280).
